Terpendole C (cpd31181) in ModelSEED biochemistry

formula C32H41NO5, charge 0, mass 519.2985; SMILES CC(C)=C[C@H]1O[C@H]2[C@H]3O[C@@]34[C@H](CC[C@@]3(C)[C@@]4(O)CC[C@H]4Cc5c([nH]c6ccccc56)[C@@]43C)O[C@@H]2C(C)(C)O1; InChIKey WUOATFFODCBZBE-SCGIUCFSSA-N

KEGG C20546

Formed in:
- NADPH + O2 + H+ + Terpendole J => 2 H2O + NADP + Terpendole C (rxn40196)
Consumed in:
- Terpendole C <=> 2 H+ + Terpendole K (rxn40197)
- 2 DMAPP + Terpendole C => 2 PPi + 20,21-Diprenylterpendole C (rxn40198)